# TRAP complex 1

Organism: Homo sapiens

## Subunits
Mediator of RNA polymerase II transcription subunit 1 (MED1, UniProt Q15648). Component of the Mediator complex, a coactivator involved in the regulated transcription of nearly all RNA polymerase II-dependent genes. Mediator functions as a bridge to convey information from gene-specific regulatory proteins to the basal RNA polymerase II transcription machinery. Mediator is recruited to promoters by direct interactions with regulatory proteins and serves as a scaffold for the assembly of a functional preinitiation complex with RNA polymerase II and the general transcription factors.
Mediator of RNA polymerase II transcription subunit 12 (MED12, UniProt Q93074). Component of the Mediator complex, a coactivator involved in the regulated transcription of nearly all RNA polymerase II-dependent genes. Mediator functions as a bridge to convey information from gene-specific regulatory proteins to the basal RNA polymerase II transcription machinery. Mediator is recruited to promoters by direct interactions with regulatory proteins and serves as a scaffold for the assembly of a functional preinitiation complex with RNA polymerase II and the general transcription factors. This subunit may specifically regulate transcription of targets of the Wnt signaling pathway and SHH signaling pathway.
Mediator of RNA polymerase II transcription subunit 14 (MED14, UniProt O60244). Component of the Mediator complex, a coactivator involved in the regulated transcription of nearly all RNA polymerase II-dependent genes. Mediator functions as a bridge to convey information from gene-specific regulatory proteins to the basal RNA polymerase II transcription machinery. Mediator is recruited to promoters by direct interactions with regulatory proteins and serves as a scaffold for the assembly of a functional preinitiation complex with RNA polymerase II and the general transcription factors.
Mediator of RNA polymerase II transcription subunit 16 (MED16, UniProt Q9Y2X0). Component of the Mediator complex, a coactivator involved in the regulated transcription of nearly all RNA polymerase II-dependent genes. Mediator functions as a bridge to convey information from gene-specific regulatory proteins to the basal RNA polymerase II transcription machinery. Mediator is recruited to promoters by direct interactions with regulatory proteins and serves as a scaffold for the assembly of a functional preinitiation complex with RNA polymerase II and the general transcription factors.
Mediator of RNA polymerase II transcription subunit 17 (MED17, UniProt Q9NVC6). Component of the Mediator complex, a coactivator involved in the regulated transcription of nearly all RNA polymerase II-dependent genes. Mediator functions as a bridge to convey information from gene-specific regulatory proteins to the basal RNA polymerase II transcription machinery. Mediator is recruited to promoters by direct interactions with regulatory proteins and serves as a scaffold for the assembly of a functional preinitiation complex with RNA polymerase II and the general transcription factors.
Mediator of RNA polymerase II transcription subunit 24 (MED24, UniProt O75448). Component of the Mediator complex, a coactivator involved in the regulated transcription of nearly all RNA polymerase II-dependent genes. Mediator functions as a bridge to convey information from gene-specific regulatory proteins to the basal RNA polymerase II transcription machinery. Mediator is recruited to promoters by direct interactions with regulatory proteins and serves as a scaffold for the assembly of a functional preinitiation complex with RNA polymerase II and the general transcription factors.
Thyroid hormone receptor alpha (THRA, UniProt P10827). Nuclear hormone receptor. High affinity receptor for triiodothyronine
Thyroid hormone receptor-associated protein 3 (THRAP3, UniProt Q9Y2W1). Involved in pre-mRNA splicing. Remains associated with spliced mRNA after splicing which probably involves interactions with the exon junction complex (EJC). Can trigger mRNA decay which seems to be independent of nonsense-mediated decay involving premature stop codons (PTC) recognition. May be involved in nuclear mRNA decay. Involved in regulation of signal-induced alternative splicing. During splicing of PTPRC/CD45 is proposed to sequester phosphorylated SFPQ from PTPRC/CD45 pre-mRNA in resting T-cells. Involved in cyclin-D1/CCND1 mRNA stability probably by acting as component of the SNARP complex which associates with both the 3'end of the CCND1 gene and its mRNA. Involved in response to DNA damage. Is excluced from DNA damage sites in a manner that parallels transcription inhibition; the function may involve the SNARP complex. Initially thought to play a role in transcriptional coactivation through its association with the TRAP complex; however, it is not regarded as a stable Mediator complex subunit. Cooperatively with HELZ2, enhances the transcriptional activation mediated by PPARG, maybe through the stabilization of the PPARG binding to DNA in presence of ligand. May play a role in the terminal stage of adipocyte differentiation. Plays a role in the positive regulation of the circadian clock. Acts as a coactivator of the CLOCK-ARNTL/BMAL1 heterodimer and promotes its transcriptional activator activity and binding to circadian target genes (PubMed:24043798).